# Cldn4
Organism: Mus musculus
Protein name: Claudin-4

Ligands in cell-cell communication lists:
1. Shbg (Sex hormone-binding globulin): listed by Baccin 2020, Cain 2020, LIANA mouse consensus, OmniPath ligrecextra, Skelly 2018; secreted ligand; curators' verdict: not expressed; PMID 15862967